Reaction: L-alanine (MNXM1105732) + a thiocarboxylated-[ThiS sulfur-carrier protein] (MNXM1134874) + AMP (MNXM728294) + Acceptor (MNXM8975) = a reduced two electron carrier (MNXM36) + L-cysteine (MNXM738068) + a carboxy-adenylated-[ThiS sulfur-carrier protein] (MNXM8251)
Not balanced or not checked.
Compounds:
- L-alanine (MNXM1105732; chebi:57972), C3H7NO2, charge 0, SMILES C[C@H]([NH3+])C(=O)[O-]
- a thiocarboxylated-[ThiS sulfur-carrier protein] (MNXM1134874; metacycM:ThiS-CoASH-proteins), C4H6N2O2S*, charge -1, SMILES [*]NCC(=O)NCC(=O)[S-]
- AMP (MNXM728294; chebi:456215), C10H12N5O7P, charge -2, SMILES NC1=NC=NC2=C1N=CN2[C@@H]1O[C@H](COP(=O)([O-])[O-])[C@@H](O)[C@H]1O
- Acceptor (MNXM8975; keggC:C00028)
- a reduced two electron carrier (MNXM36; metacycM:Donor-H2), H4*, charge 0, SMILES [H][*]([H])([H])[H]
- L-cysteine (MNXM738068; chebi:35235), C3H7NO2S, charge 0, SMILES [NH3+][C@@H](CS)C(=O)[O-]
- a carboxy-adenylated-[ThiS sulfur-carrier protein] (MNXM8251; metacycM:Adenylated-ThiS-Proteins), C14H18N7O9P*, charge -1, SMILES [*]NCC(=O)NCC(=O)OP(=O)([O-])OC[C@H]1O[C@@H](N2C=NC3=C2N=CN=C3N)[C@H](O)[C@@H]1O

The same reaction in each source database:
- MetaCyc: L-cysteine + a carboxy-adenylated-[ThiS sulfur-carrier protein] + a reduced two electron carrier => L-alanine + a thiocarboxylated-[ThiS sulfur-carrier protein] + AMP + an oxidized electron carrier + 2 H+

Names: cysteine desulfurase
EC numbers: 2.8.1.7 (cysteine desulfurase)
Source identifiers: MetaCyc RXN-20037
MetaNetX MNXR164558
